Kinetic measurements of one enzymatic reaction
Mus musculus: NAD(P)H-hydrate epimerase (EC 5.1.99.6), Naxe (Q8K4Z3). Source: Extremely conserved ATP- or ADP-dependent enzymatic system for nicotinamide nucleotide repair (PMID 21994945).
  - forward direction; cofactor K+
  values for mutant AIBP (lacking mitochondrail propeptide), N-terminal His-tag, pH 8.0, 30.0 °C: Km((6R)-6-beta-Hydroxy-1,4,5,6-tetrahydronicotinamide-adenine dinucleotide) 1.6e-06 M, kcat/Km((6R)-6-beta-Hydroxy-1,4,5,6-tetrahydronicotinamide-adenine dinucleotide) 8.2e+04 M^-1 s^-1

Reaction: (6R)-6-beta-Hydroxy-1,4,5,6-tetrahydronicotinamide-adenine dinucleotide <-> (6S)-6-beta-Hydroxy-1,4,5,6-tetrahydronicotinamide-adenine dinucleotide (SABIO-RK)